Gene set: DEEKEN_RL_UP
Species: Arabidopsis thaliana
Database: PlantGSEA
Description: Induced-RL_list (Table  S5 PubmedID:18485061)
Collection: Literature

Genes (33):
AT1G51110 AT1G74730 AT1G75600 CAB2 CAB3 CaS CDSP32 DIR1 FAO3 FBA1 GER1 GUN5 LHB1B1 LHB1B2 LHCA1 LHCA4 LHCB2.1 LHCB2.2 LHCB3 LHCB6 PKS1 PSAD-1 PSAE-1 PSAH2 PSAK
PSAO PSBQ-2 PSBTN RAP2.6 RPT2 SDR1 THI1 XTH6
